SAA1
Organism: Homo sapiens

Complexes listed under this subunit:
1. SAA1 x4 [PDB; PDB:7zky, PDB:6mst, PDB:4ip9, PDB:4ip8]